Organism: Streptococcus pneumoniae SP9-BS68
Source: Abasy Atlas

Targets (6):
- CGSSp9BS68_08147, cell wall surface anchor family protein
- CGSSp9BS68_08162, transcriptional regulator, putative
- CGSSp9BS68_08137, sortase, putative
- CGSSp9BS68_08152, cell wall surface anchor family protein
- CGSSp9BS68_08132, sortase, putative
- CGSSp9BS68_08157, cell wall surface anchor family protein

Regulon: CGSSp9BS68_06667 regulon
